Reaction: 2-Methyl-cis,cis-muconate <-> Methylmuconolactone (SABIO-RK)
MetaNetX Reaction: MNXR129703

Acinetobacter calcoaceticus: muconate cycloisomerase (EC 5.5.1.1).
  - 2-Methyl-cis,cis-muconate => Methylmuconolactone; pH 7.5, 25 °C; kcat/Km(2-Methyl-cis,cis-muconate) 1.617e+05 M^-1 s^-1, Km(2-Methyl-cis,cis-muconate) 0.00049 ± 0.00012 M, kcat 78.33 ± 16.67 s^-1
Pseudomonas putida: muconate cycloisomerase (EC 5.5.1.1).
  - 2-Methyl-cis,cis-muconate => Methylmuconolactone; recombinant; pH 7.5, 25 °C; kcat 65 ± 1.667 s^-1, Km(2-Methyl-cis,cis-muconate) 4e-05 ± 2e-06 M, kcat/Km(2-Methyl-cis,cis-muconate) 1.617e+06 M^-1 s^-1